MNXR182982: 2-chloroethanol:cytochrome c oxidoreductase

Reaction: chloroacetaldehyde + 2 H(+) + 2 Cytochrome c2 = 2-chloroethanol + 2 Cytochrome c3
Mass and charge balanced.
Compounds:
- chloroacetaldehyde (MNXM1816; chebi:27871), C2H3ClO, charge 0, SMILES O=CCCl
- H(+) (MNXM1; mnx:PROTON), H, charge 1, SMILES [H+]
- Cytochrome c2 (MNXM731962; seedM:cpd00110), C42H42FeN8O8S2*4, charge -2, SMILES [*]NC(=O)[C@H](CSC(C)C1=C(C)C2=N/C1=C\C1=C(C)C(CCC(=O)[O-])=C3/C=C4\N=C(/C=C5/C(C)=C(C(C)SC[C@H](NC([*])=O)C(=O)N[*])/C(=C/2)N5[Fe]N13)C(C)=C4CCC(=O)[O-])NC([*])=O
- 2-chloroethanol (MNXM2318; chebi:28200), C2H5ClO, charge 0, SMILES OCCCl
- Cytochrome c3 (MNXM731953; seedM:cpd00109), C42H42FeN8O8S2*4, charge -1, SMILES [*]NC(=O)[C@H](CSC(C)C1=C(C)C2=N/C1=C\C1=C(C)C(CCC(=O)[O-])=C3/C=C4\N=C(/C=C5/C(C)=C(C(C)SC[C@H](NC([*])=O)C(=O)N[*])/C(=C/2)N5[Fe+]N13)C(C)=C4CCC(=O)[O-])NC([*])=O

The same reaction in each source database:
- ModelSEED rxn39494 (2-chloroethanol:cytochrome c oxidoreductase): 2 Cytochrome c3+ + 2-Chloroethanol = 2 H+ + 2 Cytochrome c2+ + 2-Chloroethanal
